One lipid class (a kind of acylglycerophosphoacylglycerol), from SwissLipids.
SMILES: OCC(COP([O-])(=O)OCC(CO)OC([*])=O)OC([*])=O

This is Bismonoacylglycerolphosphate.